# JADE3
Organism: Homo sapiens
Identifier: Q92613
Protein name: Protein Jade-3

Regulation collected from pathway and interaction resources:
AR (Androgen receptor) regulates transcription of JADE3 [HTRIdb; PMID 20610535]

Intercellular roles and location: intracellular